CMP-3-deoxy-D-manno-octulosonate biosynthesis in Erwinia tasmaniensis (strain DSM 17950 / CFBP 7177 / CIP 109463 / NCPPB 4357 / Et1/99)

Class: Nucleotide-sugar biosynthesis

Sub-pathway: CMP-3-deoxy-D-manno-octulosonate from 3-deoxy-D-manno-octulosonate and CTP
Step 1 of 1: 3-deoxy-manno-octulosonate cytidylyltransferase, gene kdsB (ETA_21360), UniProt B2VC71, EC 2.7.7.38
  3-deoxy-alpha-D-manno-oct-2-ulosonate + CTP = CMP-3-deoxy-beta-D-manno-octulosonate + diphosphate [RHEA:23448]
  Location: Cytoplasm
  Evidence for the pathway: by sequence model
